Betaine biosynthesis via choline pathway in Paraburkholderia phytofirmans (strain DSM 17436 / LMG 22146 / PsJN) (Burkholderia phytofirmans)

Class: Amine and polyamine biosynthesis

Regulator: HTH-type transcriptional regulator BetI, gene betI (Bphyt_5060), UniProt B2TCK0
  Function: Repressor involved in the biosynthesis of the osmoprotectant glycine betaine. It represses transcription of the choline transporter BetT and the genes of BetAB involved in the synthesis of glycine betaine (By similarity).

Sub-pathway: betaine aldehyde from choline (cytochrome c reductase route)
Step 1 of 1: Oxygen-dependent choline dehydrogenase, gene betA (Bphyt_5058), UniProt B2TCJ8, EC 1.1.99.1, 1.2.1.8
  choline + A = betaine aldehyde + AH2 [RHEA:17433]
  betaine aldehyde + NAD(+) + H2O = glycine betaine + NADH + 2 H(+) [RHEA:15305]
  Cofactors: FAD
  Function: Involved in the biosynthesis of the osmoprotectant glycine betaine. Catalyzes the oxidation of choline to betaine aldehyde and betaine aldehyde to glycine betaine at the same rate.
  Evidence for the pathway: by sequence model

Sub-pathway: betaine from betaine aldehyde
Step 1 of 1: Betaine aldehyde dehydrogenase, gene betB (Bphyt_5059), UniProt B2TCJ9, EC 1.2.1.8
  betaine aldehyde + NAD(+) + H2O => glycine betaine + NADH + 2 H(+) [RHEA:15305]
  Cofactors: K(+)
  Evidence for the pathway: by sequence model
